# Lon-like ATP-dependent protease
KEGG ortholog K04770
Symbol: lonH
EC: 3.4.21.-

Functional classification
  KEGG Orthology (KO) > Brite Hierarchies > Protein families: metabolism > Peptidases and inhibitors
  Peptidases and inhibitors > Serine peptidases > Family S16: lon protease family

Genes in model organisms
  Escherichia coli K-12 MG1655: ycbZ

Cross-references
  COG: COG1067
